PLRG1: pathway-derived functional interactions
Reactome functional interaction network. Organism: Homo sapiens.

- PLRG1 acts on [catalysis, same complex, shared input] C9ORF78, CACTIN, CASC3, CWC25, CWF19L2, DDX41, DHX35, DHX38, DHX8, FAM32A, FAM50A, GCFC2, GPATCH1, LENG1, MAGOH, MAGOHB, NKAP, NSRP1, PPIG, PPIL4, PPWD1, PRKRIP1, PRPF18, RBM8A, SDE2, SLU7, STEEP1, SYF2, TFIP11, UPF3B, WDR70, YJU2.
- PLRG1 acts on and is acted on by [catalysis, same complex, shared input] DHX15.
- PLRG1 is acted on by [catalysis, same complex, shared input] ACIN1, ALYREF, BUD13, CDC40, CHERP, DDX23, DDX39B, DDX42, DDX46, DDX5, DHX9, EFTUD2, FUS, GTF2F1, GTF2F2, HNRNPA1, HNRNPA2B1, HNRNPA3, HNRNPC, HNRNPD, HNRNPF, HNRNPH1, HNRNPH2, HNRNPK, HNRNPL, HNRNPM, HNRNPR, HNRNPU, MFAP1, MTREX, NCBP1, NCBP2, PCBP1, PCBP2, PHF5A, PNN, POLR2A, POLR2B, POLR2C, POLR2D, POLR2E, POLR2F, POLR2G, POLR2H, POLR2I, POLR2J, POLR2K, POLR2L, PQBP1, PRPF6, PRPF8, PTBP1, PUF60, RBM10, RBM17, RBMX, RBMX2, RNPS1, SAP18, SF3A1, SF3A2, SF3A3, SF3B1, SF3B2, SF3B3, SF3B4, SF3B5, SF3B6, SMNDC1, SNIP1, SNRNP200, SNRNP40, SNRPA1, SNRPB, SNRPB2, SNRPD1, SNRPD2, SNRPD3, SNRPE, SNRPF, SNRPG, SNRPN, SRRM1, SRRM2, SRRT, SRSF1, SRSF10, SRSF11, SRSF12, SRSF2, SRSF3, SRSF4, SRSF5, SRSF6, SRSF7, SRSF8, SRSF9, TRA2B, TXNL4A, U2AF1, U2AF1L4, U2AF2, U2SURP, WBP11, YBX1.
- PLRG1 is acted on by [catalysis, shared input] IK, PRPF38A, SMU1, TCERG1, UBL5, WBP4, ZMAT2.
- PLRG1 is functionally linked, without direction, to [same complex, shared input] AQR, BUD31, CCDC12, CRNKL1, CWC22, CWC27, DHX16, EIF4A3, GPKOW, ISY1, PPIE, PPIL1, PPIL2, PPIL3, PRCC, RBM22, RNF113A, SNW1, XAB2, ZNF830.
- PLRG1 is functionally linked, without direction, to [same complex] BCAS2, CCAR1, CD2BP2, CDC5L, CLP1, CPSF1, CPSF2, CPSF3, CPSF4, CPSF6, CPSF7, CSTF1, CSTF2, CSTF2T, CSTF3, CTNNBL1, CWC15, DNAJC8, ELAVL1, ELAVL2, FIP1L1, HNRNPA0, HNRNPUL1, HSPA8, NUDT21, PABPN1, PAPOLA, PCF11, PRPF19, RBM5, SUGP1, SYMPK, WDR33.